Pathway figure: Expression profiles of DEGs involved in isoflavonoid metabolic pathway during C
Paper: Hormonal and transcriptional analyses provides new insights into the molecular mechanisms underlying root thickening and isoflavonoid biosynthesis in Callerya speciosa (Champ. ex Benth.) Schot. Shaochang Yao, et al. Sci Rep. 2021;11:9. PMC7794344, Figure 6

Caption: Expression profiles of DEGs involved in isoflavonoid metabolic pathway during C. speciosa root thickening. The log10-transformed FPKM expression values are shown. The numbers (6, 12, 18, 30) at the bottom of the heat maps represent the four different developmental ages. Changes in expression level are indicated by a change in color; from blue to red indicates an expression level from low to high. All data shown reflect the mean of three biological replicates (n = 3).
